Compound: Ubiquitin
KEGG compound C00496

Reactions
- Ubiquitin C-terminal thiolester + H2O <=> Ubiquitin + Thiol (R02418, EC 3.4.19.12)
- ATP + Ubiquitin + Protein lysine <=> AMP + Diphosphate + Protein N-ubiquityllysine (R03876)
- n ATP + Calmodulin + n Ubiquitin <=> n AMP + n Diphosphate + (Ubiquitin)n-calmodulin (R05193)

Cross-references
- CAS: 60267-61-0
- PubChem: 3779
